Pathway figure: Hepatitis B virus X viral protein expression and sex hormone signaling pathways
Paper: Molecular mechanisms of gender disparity in hepatitis B virus-associated hepatocellular carcinoma. Wei-Cheng Liu, et al. World J Gastroenterol. 2014 May 28;20(20):6252-6261. PMC4033463, Figure 1
Automatic matches of the figure's words to Homo sapiens gene names (unchecked): SRC, PDLIM5, AR, GSK3A, GSK3B, ESR1, HNF4A

Caption: Hepatitis B virus X viral protein expression and sex hormone signaling pathways. By activating c-Src and inactivating glycogen synthase kinase-3 (GSK-3), hepatitis B virus X viral protein (HBx) can enhance androgen receptor (AR) N-terminal transactivation domain (NTD) activity and AR N-C interaction, which contribute to full activation of AR. Then through binding directly to the cognate androgen-responsive element (ARE) in enhancer I (Enh I) of the hepatitis B virus (HBV) genome, androgen can cooperate with the androgen-signaling pathway to increase the transcription and replication of HBV genes and HBx expression. In contrast, estrogen can cooperate with estrogen receptor-α (ER-α) to decrease HBV RNA transcription by suppressing the activity of the HBV Enh I through preventing hepatocyte nuclear factor 4α (HNF-4α) from binding to Enh I.
